A biochemical reaction

Equation:
UDP-D-glucose + D-Fructose 6-phosphate <=> UDP + Sucrose 6'-phosphate

Compounds:
* D-Fructose 6-phosphate (C00085, C6H13O9P)

The reaction described above: UDP-glucose:D-fructose-6-phosphate 2-alpha-D-glucosyltransferase
KEGG reaction R06073

Enzymes:
* sucrose-phosphate synthase (EC 2.4.1.14)

Comment:
* Same as: R00766
